Pathway figure: Gut–liver axis in sepsis: interaction mechanisms and therapeutic potential
Paper: The gut–liver axis in sepsis: interaction mechanisms and therapeutic potential. Xue Zhang, et al. Crit Care. 2022;26:213. PMC9277879, F2
Text mining of the figure suggests these Homo sapiens genes: TLR4, MYD88, IL6, LBP

Caption: An overview of the signaling pathway of TLR4 activated by LPS. LPS recognition, as facilitated by LBP and CD14, is mediated by TLR4 and the MD-2 receptor complex. Activation of TLR4 signaling, classified into MyD88 dependent, MyD88-independent, and TRIF-dependent pathways, mediates activation of proinflammatory cytokines (TNF-α, IL-6, etc.) and type I interferon genes. IL, interleukin; LBP, LPS-binding protein; LPS, lipopolysaccharide; MD-2, myeloid differentiation-2; MyD88, myeloid differentiation factor 88; TLR4, toll-like receptor 4; TRIF, Toll/IL-1R domain-containing adaptor-inducing IFN-β; TNF, tumor necrosis factor
